Relations of Homo sapiens USP31 in Comparative Toxicogenomics Database, through Pathway Commons

USP31 is affected by 17beta-estradiol [PMID 31614463]; FR900359 [PMID 37730182]; N(alpha)-methyl-L-tryptophan [PMID 31054353]; Silver [PMID 26014281, 27131904]; aflatoxin B1 [PMID 19770486, 27153756]; benzo[a]pyrene diol epoxide I [PMID 20018196]; butanal [PMID 26079696]; caffeine [PMID 35688186]; cobalt dichloride [PMID 19320972]; copper(II) sulfate [PMID 19549813]; crotonaldehyde [PMID 20471460]; cyclosporin A [PMID 20106945]; doxorubicin [PMID 29803840]; ethyl methanesulfonate [PMID 23649840]; folic acid [PMID 21867686, 25629700]; formaldehyde [PMID 23649840]; fulvestrant [PMID 31601247]; lead(0) [PMID 19921347]; leflunomide [PMID 28988120]; paracetamol [PMID 29067470, 33387578]; sunitinib [PMID 31533062]; testosterone enanthate [PMID 17440010]; valproic acid [PMID 23179753]; zoledronic acid [PMID 20977926].